DTTP biosynthesis in Mycobacterium bovis (strain ATCC BAA-935 / AF2122/97)

Class: Pyrimidine metabolism

Member: Thymidylate synthase, gene thyA (BQ2027_MB2786C), UniProt P67045, EC 2.1.1.45
  dUMP + (6R)-5,10-methylene-5,6,7,8-tetrahydrofolate = 7,8-dihydrofolate + dTMP [RHEA:12104]
  Location: Cytoplasm
  Evidence for the pathway: by sequence model
Member: Flavin-dependent thymidylate synthase, gene thyX (BQ2027_MB2775C), UniProt P66931, EC 2.1.1.148
  dUMP + (6R)-5,10-methylene-5,6,7,8-tetrahydrofolate + NADPH + H(+) = dTMP + (6S)-5,6,7,8-tetrahydrofolate + NADP(+) [RHEA:29043]
  Cofactors: FAD
  Function: Catalyzes the reductive methylation of 2'-deoxyuridine-5'-monophosphate (dUMP) to 2'-deoxythymidine-5'-monophosphate (dTMP) while utilizing 5,10-methylenetetrahydrofolate (mTHF) as the methyl donor, and NADPH and FADH(2) as the reductant.
  Evidence for the pathway: by sequence model
